Organism: Escherichia coli K-12 MG1655
Location: Cell inner membrane; Multi-pass membrane protein
General function: Energy production and conversion
Specific function: Seems to be involved in the anchoring of the catalytic components of the fumarate reductase complex to the cytoplasmic membrane

## Reactions
Succinic acid + Acceptor <=> Fumaric acid + Reduced acceptor
Fumaric acid + 2 Hydrogen ion + a menaquinol => Succinic acid + a menaquinone
Fumaric acid + Menaquinol 8 => Menaquinone 8 + Succinic acid

## Metabolites
2-Demethylmenaquinol 8; 2-Demethylmenaquinone 8; FAD; FADH2; Fumaric acid; Hydrogen ion; Hydroquinone; Menaquinol 8; Quinone; Succinic acid

## Gene Ontology
Component: cell part; membrane

## References
PMID 9278503, PMID 7610040, PMID 15919996, PMID 7041115, PMID 16738553, PMID 10373108, PMID 11850430, PMID 10535936

Protein: Fumarate reductase subunit C (frdC, b4152, UniProt P0A8Q0); also called Fumarate reductase 15 kDa hydrophobic protein